MNXR112676: R09239

Reaction: 4,5-Dihydroxypyrene (MNXM6862) = Pyrene-4,5-dione (MNXM9068)
Not balanced or not checked.
Compounds:
- 4,5-Dihydroxypyrene (MNXM6862; chebi:81601), C16H10O2, charge 0, SMILES OC1=C(O)C2=CC=CC3=C2C2=C(C=CC=C12)C=C3
- Pyrene-4,5-dione (MNXM9068; chebi:81602), C16H8O2, charge 0, SMILES O=C1C(=O)C2=CC=CC3=C2C2=C(C=CC=C12)C=C3

The same reaction in each source database:
- KEGG R09239: 4,5-Dihydroxypyrene <=> Pyrene-4,5-dione
- ModelSEED rxn16101 (R09239): 4,5-Dihydroxypyrene = 2 H+ + Pyrene-4,5-dione
